MNXR165892: reaction in the MetaNetX namespace

Reaction: N(6)-D-ribulosyl-L-lysyl-[protein] + phosphate = N(6)-(5-O-phospho-D-ribulosyl)-L-lysyl-[protein] + H2O
Not balanced or not checked.
Compounds:
- N(6)-D-ribulosyl-L-lysyl-[protein] (MNXM1090419; rheaG:12103)
- phosphate (MNXM9; chebi:43474), HO4P, charge -2, SMILES [H]OP(=O)([O-])[O-]
- N(6)-(5-O-phospho-D-ribulosyl)-L-lysyl-[protein] (MNXM1091158; rheaG:15792)
- H2O (WATER; mnx:WATER), H2O, charge 0, SMILES [H]O[H]

The same reaction in each source database:
- Rhea 17645: N(6)-(5-O-phospho-D-ribulosyl)-L-lysyl-[protein] + H2O = N(6)-D-ribulosyl-L-lysyl-[protein] + phosphate
